Metipranolol
Rattus norvegicus, Comparative Toxicogenomics Database, MeSH D014290

Interactions in context:
- Metipranolol inhibits the reaction [Zinc results in increased expression of BCL2 protein] (PMID 16799065)
- Metipranolol inhibits the reaction [Zinc Sulfate results in increased expression of BCL2 protein] (PMID 16799065)
- Metipranolol inhibits the reaction [Zinc results in increased cleavage of CASP3 protein] (PMID 16799065)
- Metipranolol inhibits the reaction [Zinc Sulfate results in increased cleavage of CASP3 protein] (PMID 16799065)
- Metipranolol inhibits the reaction [Zinc results in decreased expression of GRK1 protein] (PMID 16799065)
- Metipranolol inhibits the reaction [Zinc Sulfate results in decreased expression of GRK1 protein] (PMID 16799065)
- Metipranolol inhibits the reaction [Zinc results in decreased expression of PARP1 protein] (PMID 16799065)
- Metipranolol inhibits the reaction [Zinc Sulfate results in decreased expression of PARP1 protein] (PMID 16799065)

Effects on cell and tissue processes:
- Metipranolol inhibits the reaction [Lipopolysaccharides results in increased cell death], in Retina, Cells, Cultured (PMID 12967722)
